EC 6.3.2.43: [lysine-biosynthesis-protein LysW]-L-2-aminoadipate ligase (BRENDA)
Reaction: ATP + [lysine-biosynthesis-protein LysW]-C-terminal-L-glutamate + L-2-aminoadipate = ADP + phosphate + [lysine-biosynthesis-protein LysW]-C-terminal-gamma-(L-2-aminoadip-2-yl)-L-glutamate
Class: Ligases > Forming carbon-nitrogen bonds > Acid—amino-acid ligases (peptide synthases)
Synonyms: alpha-aminoadipate-lysW ligase lysX, LysX, Saci_0754, TtLysX
MetaCyc pathways: L-lysine biosynthesis V
BRENDA pathways: lysine metabolism

Protein in Thermococcus kodakarensis: TK0278 (Q5JFW0) (TK0278 (Q5JFW0): Pyrococcus kodakaraensis strain KOD1) [Yoshida 2016]
Reaction and mechanism in Thermococcus kodakarensis: ATP + an [amino group carrier protein]-C-terminal-L-glutamate + L-2-aminoadipate = ADP + phosphate + an [amino group carrier protein]-C-terminal-N-(1,4-dicarboxybutyl)-L-glutamine (substrate-recognition mechanism of bifunctional TkLysX/ArgX) [Yoshida 2016]
Natural substrates and products in Thermococcus kodakarensis: ATP + an [amino group carrier protein]-C-terminal-L-glutamate + L-2-aminoadipate -> ADP + phosphate + an [amino group carrier protein]-C-terminal-N-(1,5-dicarboxypentan-1-yl)-L-glutamine [Yoshida 2016]
Substrates and products in Thermococcus kodakarensis: ATP + an [amino group carrier protein]-C-terminal-L-glutamate + L-2-aminoadipate -> ADP + phosphate + an [amino group carrier protein]-C-terminal-N-(1,5-dicarboxypentan-1-yl)-L-glutamine (the amino-group carrier protein is LysW. Determination of the crystal structure of the LysX family protein from Thermococcus kodakarensis, which catalyzes the conjugation of LysW with either alpha-aminoadipate (AAA) or glutamate, in a complex with LysW-gamma-AAA. Substrate binding structure, overview. Residues Thr196, Asn250, and Ala251 are involved in the recognition of the delta-carboxyl group of AAA) [Yoshida 2016]; ATP + [lysine-biosynthesis-protein LysW]-C-terminal-L-glutamate + L-2-aminoadipate -> ADP + phosphate + [lysine-biosynthesis-protein LysW]-C-terminal-gamma-(L-2-aminoadip-2-yl)-L-glutamate [Yoshida 2016]; ATP + [lysine-biosynthesis-protein LysW]-C-terminal-L-glutamate + L-glutamate -> ADP + phosphate + [lysine-biosynthesis-protein LysW]-C-terminal-gamma-(L-glutam-2-yl)-L-glutamate [Yoshida 2016]; ATP + [LysW mutant E42R]-C-terminal-L-glutamate + L-2-aminoadipate -> ADP + phosphate + [LysW mutant E42R]-C-terminal-N-(1,5-dicarboxypentan-1-yl)-L-glutamine [Yoshida 2016]; ATP + [LysW]-C-terminal-L-glutamate + L-2-aminoadipate -> ADP + phosphate + [LysW]-C-terminal-N-(1,4-dicarboxybutan-1-yl)-L-glutamine [Yoshida 2016]; purified recombinant TK0278 recognizes alpha-aminoadipate (AAA) and glutamate as substrates and ligated both compounds with TK0279, an amino group carrier protein LysW in this microorganism, in an ATP-dependent manner [Yoshida 2016]
Cofactors in Thermococcus kodakarensis: ATP [Yoshida 2016]
Metals and ions in Thermococcus kodakarensis: Mg2+ (required, nine Mg2+ ions per dimeric enzyme tetramer) [Yoshida 2016]; LysW contains a Zn2+ [Yoshida 2016]
Specific activity in Thermococcus kodakarensis: 0.016 µmol/min/mg (substrate L-glutamate, pH not specified in the publication, temperature not specified in the publication) [Yoshida 2016]; 0.021 µmol/min/mg (substrate L-2-aminoadipate, pH not specified in the publication, temperature not specified in the publication) [Yoshida 2016]; 0.021 µmol/min/mg (pH 8.0, 60°C, recombinant enzyme) [Yoshida 2016]
Function in Thermococcus kodakarensis: evolution (proposal of a mechanism for substrate recognition and its relationship with molecular evolution among LysX family proteins, which have different substrate specificities) [Yoshida 2016]; metabolism (the enzyme is part of the lysine biosynthetic pathway in Thermococcus kodakarensis, overview. The gene cluster for lysine biosynthetic genes through AAA produces lysine with a LysW-mediated system. In this cluster, TK0279, TK0278, TK0276, TK0277, TK0275, and TK0274 are expected to be responsible for the conversion process from AAA to lysine through the LysW system as LysW-gamma-AAA synthetase, LysW-gamma-AAA kinase, LysW-gamma-AAA semialdehyde dehydrogenase, LysW-gamma-lysine aminotransferase, and LysW-gamma-lysine carboxypeptidase, respectively. LysW-gamma-AAA thus synthesized is transferred to subsequent biosynthetic enzymes to be converted to LysW-gamma-lysine by phosphorylation, reduction, and amination steps. In the final step, LysW-gamma-lysine is recognized by LysK, a carboxypeptidase, resulting in the release of lysine. The lysine biosynthetic enzymes of Thermococcus kodakarensis convert AAA/Glu to lysine/ornithine) [Yoshida 2016]; the modification by TK0278 and successive phosphorylation by TK0276 occurr at the C-terminus of TkLysW. Residue Tyr175 in TkLysX/ArgX plays a critical role in the recognition of glutamate. Residues Thr196, Asn250, and Ala251 are involved in the recognition of the delta-carboxyl group of AAA. The Tyr residue at strand beta10, the Tyr residue at strand beta11, and the Thr residue at the large loop as the additional key residues that define substrate specificity in LysX family proteins [Yoshida 2016]; physiological function (Thermococcus kodakarensis has the potential to biosynthesize lysine and ornithine using the carrier protein LysW-mediated system with a single set of bifunctional enzymes) [Yoshida 2016]; physiological function (enzyme LysX recognizes alpha-aminoadipate (AAA) as a substrate, structural basis for the bifunctionality of the LysX family protein from Thermococcus kodakarensis. Purified recombinant TK0278 recognizes alpha-aminoadipate (AAA) and glutamate as substrates and ligated both compounds with TK0279, an amino group carrier protein LysW in this microorganism, in an ATP-dependent manner. Proposal of a mechanism for substrate recognition) [Yoshida 2016]
Variants in Thermococcus kodakarensis: I185Y (site-directed mutagenesis, the mutant exhibits an apparent substrate preference for glutamate) [Yoshida 2016]; the N250G/A251F mutant is not produced as a soluble protein [Yoshida 2016]; N250G (site-directed mutagenesis, the mutant exhibits an apparent substrate preference for glutamate) [Yoshida 2016]; S251F (site-directed mutagenesis, the mutant exhibits an apparent substrate preference for glutamate) [Yoshida 2016]; Y175I (site-directed mutagenesis, the mutant exhibits an apparent substrate preference for glutamate) [Yoshida 2016]; Y175I/I185Y/N250G/S251F (mutant exhibits an apparent substrate preference for glutamate) [Yoshida 2016]
Subunits in Thermococcus kodakarensis: tetramer (the crystal asymmetric unit contains two TkLysX/ArgX tetramers, two intact TkLysW monomers each with one zinc atom, four partial TkLysW, eight ADP molecules, five phosphate ions, two sulfate ions, nine magnesium atoms, one free AAA molecule, and 628 water molecules, binding structure, overview) [Yoshida 2016]
pH optimum in Thermococcus kodakarensis: 8 (assay at) [Yoshida 2016]
Temperature optimum in Thermococcus kodakarensis: 60 °C (assay at) [Yoshida 2016]
Crystal structure in Thermococcus kodakarensis: in presence of carrier protein LysW and AMP-PNP, MgSO4, and L-2-aminoadipate or glutamate, to 2.18 A resolution [Yoshida 2016]; purified recombinant nontagged enzyme TkLysX/ArgX in complex with [LysW]-C-terminal-N-(1,5-dicarboxypentan-1-yl)-L-glutamine ((TkLysX/ArgXx02LysW-gamma-AAA)), which corresponds to the structure of the post-reaction state of TkLysX/Arg, hanging drop vapor diffusion method, mixing of 7.5 mg/ml protein and 2.5 mg/ml TkLysW in 10 mM AMP-PNP, 10 mM AAA, or 50 mM glutamate and 10 mM MgSO4 with precipitation solution containing containing 20% v/v 2-methyl-2,4-pentanediol, 6.6% w/v PEG-3350, 0.066 M imidazole, pH 6.5, and 0.132 M ammonium sulfate, 20°C, X-ray diffraction structure determination and analysis at 2.18 A resolution. Molecular replacement. The asymmetric unit contains two TkLysX/ArgX tetramers, two intact TkLysW monomers each with one zinc atom, four partial TkLysW, eight ADP molecules, five phosphate ions, two sulfate ions, nine magnesium atoms, one free AAA molecule, and 628 water molecules. Good crystals containing TkLysW-gamma-Glu are not obtained [Yoshida 2016]
Cloning in Thermococcus kodakarensis: expression in Escherichia coli [Yoshida 2016]; gene TK0278, recombinant expression of C-terminally His-tagged wild-type and mutant enzymes in Escherichia coli strain BL21-CodonPlus (DE3)-RIL, recombinant expression of nontagged enzyme in Escherichia coli strain BL21(DE3) [Yoshida 2016]
Purification in Thermococcus kodakarensis: recombinant C-terminally His-tagged wild-type and mutant enzymes from Escherichia coli strain BL21-CodonPlus (DE3)-RIL by heat treatment at 80°C for 20 min and nickel affinity chromatography. Recombinant nontagged enzyme from Escherichia coli strain BL21(DE3) by heat treatment at 80°C for 20 min, ammonium sulfate fractionation, hydrophobic interaction chromatography, ultrafiltration, and gel filtration [Yoshida 2016]
Names used in Thermococcus kodakarensis: LysX [Yoshida 2016]; cf. EC 6.3.2.60 [Yoshida 2016]; RimK-related lysine biosynthesis protein (UniProt) [Yoshida 2016]; Tk0278 [Yoshida 2016]; TkLysX/ArgX [Yoshida 2016]

Protein in Thermus thermophilus: studied in [Vassylyeva 2003, Sakai 2003]; lysX (Q5SH23) [Horie 2009, Ouchi 2013]
Natural substrates and products in Thermus thermophilus: ATP + [LysW]-C-terminal-L-glutamate54 + L-2-aminoadipate -> ADP + phosphate + [LysW]-C-terminal-gamma-(L-2-aminoadip-2-yl)-L-glutamate54 (the enzyme is involved in biosynthesis of lysine. LysX activates the gamma-carboxyl group of the C-terminal Glu54 of the 2-L-aminoaadipate carrier-protein LysW by phosphorylation, with concomitant conversion of ATP to ADP. LysX recognizes not only the C-terminal glutamate residue of LysW but also other portions, possibly the globular domain of LysW specifically) [Horie 2009]
Substrates and products in Thermus thermophilus: ATP + [LysW]-C-terminal-L-glutamate54 + L-2-aminoadipate -> ADP + phosphate + [LysW]-C-terminal-gamma-(L-2-aminoadip-2-yl)-L-glutamate54 (LysX activates the gamma-carboxyl group of the C-terminal Glu54 of the 2-L-aminoaadipate carrier-protein LysW by phosphorylation, with concomitant conversion of ATP to ADP. LysX recognizes not only the C-terminal glutamate residue of LysW but also other portions, possibly the globular domain of LysW specifically) [Horie 2009]
KM in Thermus thermophilus: 0.078 mM for [LysW]-C-terminal-L-glutamate54 (pH 8.0, 60°C) [Horie 2009]; 2.1 mM for L-2-aminoadipate (pH 8.0, 60°C) [Horie 2009]; 2.6 mM for ATP (pH 8.0, 60°C) [Horie 2009]
kcat in Thermus thermophilus: 0.85 s-1 for L-2-aminoadipate (pH 8.0, 60°C) [Horie 2009]; 2 s-1 for [LysW]-C-terminal-L-glutamate54 (pH 8.0, 60°C) [Horie 2009]; 5.2 s-1 for ATP (pH 8.0, 60°C) [Horie 2009]
kcat/KM in Thermus thermophilus: 0.4 mM-1 s-1 for L-2-aminoadipate (pH 8.0, 60°C) [Horie 2009]; 2.7 mM-1 s-1 for ATP (pH 8.0, 60°C) [Horie 2009]; 26 mM-1 s-1 for [LysW]-C-terminal-L-glutamate54 (pH 8.0, 60°C) [Horie 2009]
Function in Thermus thermophilus: physiological function (the enzyme is involved in the biosynthesis of lysine through the L-2-aminoadipate pathway) [Sakai 2003]; physiological function (the enzyme is involved in biosynthesis of lysine in Thermus thermophilus) [Horie 2009]
Crystal structure in Thermus thermophilus: hanging-drop vapour-diffusion technique in two different space groups, C2 (unit-cell parameters a = 124.7, b = 51.4, c = 103.6 A, beta = 122.8) and R3 (a = b = 122.6, c = 97.6 A) [Vassylyeva 2003]; crystal structures of LysX and its complex with ADP at 2.0 A and 2.38 A resolutions [Sakai 2003]; crystal structures of the AMP-PNPbound complex of LysX [Ouchi 2013]
Cloning in Thermus thermophilus: expression in Escherichia coli BL21 [Horie 2009]
Names used in Thermus thermophilus: LysX [Vassylyeva 2003, Sakai 2003, Horie 2009]; alpha-aminoadipate-lysW ligase lysX [Horie 2009]; TtLysX [Ouchi 2013]

Protein in Sulfolobus acidocaldarius: lysX (Q4JAP9) [Ouchi 2013]
Natural substrates and products in Sulfolobus acidocaldarius: ATP + [LysW]-C-terminal-L-glutamate + L-2-aminoadipate -> ADP + phosphate + [LysW]-gamma-(L-2-aminoadip-2-yl)-L-glutamate (lysine biosynthesis. Protection of the amino group of L-2-aminoadipate by conjugation to the carrier protein LysW) [Ouchi 2013]
Substrates and products in Sulfolobus acidocaldarius: ATP + [LysW]-C-terminal-L-glutamate + L-2-aminoadipate -> ADP + phosphate + [LysW]-C-terminal-gamma-(L-2-aminoadip-2-yl)-L-glutamate (mutant enzyme N264G/T265T shows a substrate preference for glutamate over L-2-aminoadipate contrasting distinctly with the substrate specificity of wild-type enzyme, which shows a distinct preference for L-2-aminoadipate over glutamate) [Ouchi 2013]
Function in Sulfolobus acidocaldarius: malfunction (no growth of deletion mutant without L-lysine. Growth is possible with lysine supplementation. A 0.05-mM concentration of lysine is most effective to support the growth of the deletion mutant, but a higher concentration of lysine decreases the growth rate) [Ouchi 2013]; physiological function (lysine biosynthesis. Protection of the amino group of L-2-aminoadipate by conjugation to the carrier protein LysW) [Ouchi 2013]
Variants in Sulfolobus acidocaldarius: N264G/T265T (the mutant shows a substrate preference for glutamate over L-2-aminoadipate contrasting distinctly with the substrate specificity of wild-type enzyme, which shows a distinct preference for L-2-aminoadipate over glutamate) [Ouchi 2013]
Cloning in Sulfolobus acidocaldarius: expression in Escherichia coli [Ouchi 2013]
Purification in Sulfolobus acidocaldarius: recombinant enzyme [Ouchi 2013]
Names used in Sulfolobus acidocaldarius: LysX [Ouchi 2013]; Saci_0754 (locus name) [Ouchi 2013]

Protein in Mycobacterium tuberculosis: lysX (A5U2Z7), lysX (P9WFU7) [Montoya-Rosales 2017]
Function in Mycobacterium tuberculosis: physiological function (in the presence of antimicrobial peptides produced by epithelial cells and macrophages, lysX expression increases significantly. Strains with higher lysX expression show increased levels of intracellular survival in vivo and in vitro and induce more severe lesion related with pneumonia. The ability of Mycobacterium tuberculosis to replicate intracellularly is directly correlated to the level of lysX expression) [Montoya-Rosales 2017]
Expression in Mycobacterium tuberculosis: up-regulated (in the presence of antimicrobial peptides, lysX expression increases significantly) [Montoya-Rosales 2017]
Application in Mycobacterium tuberculosis: medicine (in the presence of antimicrobial peptides produced by epithelial cells and macrophages, lysX expression increases significantly. Strains with higher lysX expression show increased levels of intracellular survival in vivo and in vitro and induce more severe lesion related with pneumonia. The ability of Mycobacterium tuberculosis to replicate intracellularly is directly correlated to the level of lysX expression) [Montoya-Rosales 2017]
Names used in Mycobacterium tuberculosis: LysX [Montoya-Rosales 2017]

Protein in Sulfolobus acidocaldarius DSM 639: lysX (Q4JAP9) [Ouchi 2013]
Natural substrates and products in Sulfolobus acidocaldarius DSM 639: ATP + [LysW]-C-terminal-L-glutamate + L-2-aminoadipate -> ADP + phosphate + [LysW]-gamma-(L-2-aminoadip-2-yl)-L-glutamate (lysine biosynthesis. Protection of the amino group of L-2-aminoadipate by conjugation to the carrier protein LysW) [Ouchi 2013]
Substrates and products in Sulfolobus acidocaldarius DSM 639: ATP + [LysW]-C-terminal-L-glutamate + L-2-aminoadipate -> ADP + phosphate + [LysW]-C-terminal-gamma-(L-2-aminoadip-2-yl)-L-glutamate (mutant enzyme N264G/T265T shows a substrate preference for glutamate over L-2-aminoadipate contrasting distinctly with the substrate specificity of wild-type enzyme, which shows a distinct preference for L-2-aminoadipate over glutamate) [Ouchi 2013]

Protein in Thermococcus kodakarensis ATCC BAA-918: TK0278 (Q5JFW0) (TK0278 (Q5JFW0): Pyrococcus kodakaraensis strain KOD1) [Yoshida 2016]
Substrates and products in Thermococcus kodakarensis ATCC BAA-918: ATP + [lysine-biosynthesis-protein LysW]-C-terminal-L-glutamate + L-2-aminoadipate -> ADP + phosphate + [lysine-biosynthesis-protein LysW]-C-terminal-gamma-(L-2-aminoadip-2-yl)-L-glutamate [Yoshida 2016]; purified recombinant TK0278 recognizes alpha-aminoadipate (AAA) and glutamate as substrates and ligated both compounds with TK0279, an amino group carrier protein LysW in this microorganism, in an ATP-dependent manner [Yoshida 2016]

Protein in Thermococcus kodakarensis JCM 12380: TK0278 (Q5JFW0) (Pyrococcus kodakaraensis strain KOD1) [Yoshida 2016]
Substrates and products in Thermococcus kodakarensis JCM 12380: ATP + [lysine-biosynthesis-protein LysW]-C-terminal-L-glutamate + L-2-aminoadipate -> ADP + phosphate + [lysine-biosynthesis-protein LysW]-C-terminal-gamma-(L-2-aminoadip-2-yl)-L-glutamate [Yoshida 2016]; purified recombinant TK0278 recognizes alpha-aminoadipate (AAA) and glutamate as substrates and ligated both compounds with TK0279, an amino group carrier protein LysW in this microorganism, in an ATP-dependent manner [Yoshida 2016]

Protein in Thermus thermophilus HB8 / ATCC 27634 / DSM 579: studied in [Vassylyeva 2003, Sakai 2003]; lysX (Q5SH23) [Ouchi 2013]

Protein in Mycobacterium tuberculosis H37Rv: lysX (P9WFU7) [Montoya-Rosales 2017]

Protein in Mycobacterium tuberculosis LAM09005186: studied in [Montoya-Rosales 2017]

References:
[Vassylyeva 2003] Vassylyeva, M.N.; Sakai, H.; Matsuura, T.; Sekine, S.; Nishiyama, M.; Terada, T.; Shirouzu, M.; Kuramitsu, S.; Vassylyev, D.G.; Yokoyama, S. Cloning, expression, purification, crystallization and initial crystallographic analysis of the lysine-biosynthesis LysX protein from Thermus thermophilus HB8 (2003), Acta Crystallogr. Sect. D, 59, 1651-1652.
[Sakai 2003] Sakai, H.; Vassylyeva, M.N.; Matsuura, T.; Sekine, S.; Gotoh, K.; Nishiyama, M.; Terada, T.; Shirouzu, M.; Kuramitsu, S.; Vassylyev, D.G.; Yokoyama, S. Crystal structure of a lysine biosynthesis enzyme, LysX, from Thermus thermophilus HB8 (2003), J. Mol. Biol., 332, 729-740.
[Horie 2009] Horie, A.; Tomita, T.; Saiki, A.; Kono, H.; Taka, H.; Mineki, R.; Fujimura, T.; Nishiyama, C.; Kuzuyama, T.; Nishiyama, M. Discovery of proteinaceous N-modification in lysine biosynthesis of Thermus thermophilus (2009), Nat. Chem. Biol., 5, 673-679.
[Ouchi 2013] Ouchi, T.; Tomita, T.; Horie, A.; Yoshida, A.; Takahashi, K.; Nishida, H.; Lassak, K.; Taka, H.; Mineki, R.; Fujimura, T.; Kosono, S.; Nishiyama, C.; Masui, R.; Kuramitsu, S.; Albers, S.V.; Kuzuyama, T.; Nishiyama, M. Lysine and arginine biosyntheses mediated by a common carrier protein in Sulfolobus (2013), Nat. Chem. Biol., 9, 277-283.
[Yoshida 2016] Yoshida, A.; Tomita, T.; Atomi, H.; Kuzuyama, T.; Nishiyama, M. Lysine biosynthesis of Thermococcus kodakarensis with the capacity to function as an ornithine biosynthetic system (2016), J. Biol. Chem., 291, 21630-21643 .
[Montoya-Rosales 2017] Montoya-Rosales, A.; Provvedi, R.; Torres-Juarez, F.; Enciso-Moreno, J.; Hernandez-Pando, R.; Manganelli, R.; Rivas-Santiago, B. lysX gene is differentially expressed among Mycobacterium tuberculosis strains with different levels of virulence (2017), Tuberculosis, 106, 106-117 .